RALY: innate immunity interactions
Curated in InnateDB. Organism: Homo sapiens.

- BMI1 interacts with RALY (physical association). coimmunoprecipitation, epithelial cell, prostate gland, PMID 24457600; affinity chromatography technology, PMID 24457600
- EED interacts with RALY (physical association). anti bait coimmunoprecipitation, epithelial cell, prostate gland, PMID 24457600; affinity chromatography technology, PMID 24457600
- EZH2 interacts with RALY (physical association). anti bait coimmunoprecipitation, epithelial cell, prostate gland, PMID 24457600; affinity chromatography technology, PMID 24457600
- RALY interacts with PRDM1 (physical association; RALY dna). chromatin immunoprecipitation assay, B cell, plasmacytoma cell line, PMID 20421211
- RNF2 interacts with RALY (physical association). coimmunoprecipitation, epithelial cell, prostate gland, PMID 24457600; affinity chromatography technology, PMID 24457600
- SUZ12 interacts with RALY (physical association). anti bait coimmunoprecipitation, epithelial cell, prostate gland, PMID 24457600; affinity chromatography technology, PMID 24457600